NCOA4-mediated ferritinophagy pathway
Mechanisms of selective autophagy in normal physiology and cancer. Joseph D. Mancias, et al. J Mol Biol. ;428(9 Pt A):1659-1680. PMC4846542, Figure 3

NCOA4-mediated ferritinophagy pathway. (a) Iron (Fe) is sequestered in 24-mer ferritin complexes containing ferritin heavy and light chains. NCOA4 recognizes ferritin and delivers it to an incipient autophagosome. The molecular nature of the NCOA4-autophagosome interaction is unclear but likely involves interaction with LC3-II potentially via a non-canonical LIR motif. Degradation of ferritin in an autolysosome releases iron, which is exported to the cytosol. (b) NCOA4 levels and thereby ferritinophagy are regulated by iron levels in the cell. Under high iron/iron replete conditions, NCOA4 is recognized by HERC2, an E3 ubiquitin ligase, in an iron-dependent manner and targeted for proteasomal degradation. In tandem, NCOA4 is also targeted for autophagic degradation. A lower level of NCOA4 therefore decreases flux through the ferritinophagy pathway. (c) Liberated iron can be used in many iron-dependent processes including heme synthesis, which is required for hemoglobin synthesis during erythroid differentiation. Furthermore, NCOA4-mediated ferritinophagy is important for other physiological processes such as maintenance of liver iron homeostasis. Further research will be required to understand the role of NCOA4 in CNS development and pathophysiology of iron-associated neurodegenerative disorders.

Text mining of the figure suggests these Homo sapiens genes: HBG1, HBE1, HBQ1, HBZ, HERC2, HBG2, HBA2, HBM, HBA1, NCOA4, HBD, HBB
